Reaction: NAD+ + H2O + 2-Hydroxy-5-carboxymethylmuconate semialdehyde <-> NADH + H+ + 5-Carboxymethyl-2-hydroxymuconate (SABIO-RK)
Pathways: Degradation of aromatic compounds; Metabolic pathways; Microbial metabolism in diverse environments; Tyrosine metabolism
KEGG Reaction: R04418
MetaNetX Reaction: MNXR152687
Rhea Reaction: 15681
MetaCyc Reaction: CHMS-DEHYDROGENASE-RXN

Escherichia coli: With NAD(+) or NADP(+) as acceptor (EC 1.2.1).
  - 2-Hydroxy-5-carboxymethylmuconate semialdehyde + H2O + NAD+ => 5-Carboxymethyl-2-hydroxymuconate + NADH + H+; rate law Michaelis-Menten; pH 6.5, 30 °C; Km(5-Carboxymethyl-2-hydroxymuconate) 2.5e-06 M, concentration(5-Carboxymethyl-2-hydroxymuconate) 0 to 4e-05 M, concentration(NAD+) 0.00028 M, concentration(unknown compound) 0.0001 mg/ml
  - 2-Hydroxy-5-carboxymethylmuconate semialdehyde + NAD+ + H2O => H+ + 5-Carboxymethyl-2-hydroxymuconate + NADH; rate law Michaelis-Menten; pH 8, 30 °C; concentration(5-Carboxymethyl-2-hydroxymuconate) 0 to 4e-05 M, concentration(unknown compound) 0.0001 mg/ml, concentration(NAD+) 0.00028 M, Km(5-Carboxymethyl-2-hydroxymuconate) 6.5e-06 M
  - NAD+ + 2-Hydroxy-5-carboxymethylmuconate semialdehyde + H2O => H+ + NADH + 5-Carboxymethyl-2-hydroxymuconate; rate law Michaelis-Menten; pH 8.5, 30 °C; concentration(5-Carboxymethyl-2-hydroxymuconate) 0 to 4e-05 M, Km(5-Carboxymethyl-2-hydroxymuconate) 5.6e-06 M, concentration(unknown compound) 0.0001 mg/ml, concentration(NAD+) 0.00028 M
  - 2-Hydroxy-5-carboxymethylmuconate semialdehyde + H2O + NAD+ => NADH + H+ + 5-Carboxymethyl-2-hydroxymuconate; rate law Michaelis-Menten; pH 6.5, 30 °C; concentration(unknown compound) 0.0001 mg/ml, Km(NAD+) 5e-05 M, concentration(5-Carboxymethyl-2-hydroxymuconate) 4e-05 M, concentration(NAD+) 0 to 0.00028 M
  - NAD+ + 2-Hydroxy-5-carboxymethylmuconate semialdehyde + H2O => NADH + H+ + 5-Carboxymethyl-2-hydroxymuconate; rate law Sequential Bi Bi; pH 7.8, 30 °C; concentration(unknown compound) 0.0001 mg/ml, Vmax 0.0009733 ± 0.0001567 mol s^-1 g^-1, concentration(5-Carboxymethyl-2-hydroxymuconate) 4e-05 M, concentration(NAD+) 0.00028 M, Km(NAD+) 2.91e-05 ± 4.65e-06 M, Km(5-Carboxymethyl-2-hydroxymuconate) 9.04e-06 ± 1.02e-06 M, Kd(NAD+) 6.3e-06 ± 1.2e-06 M
  - H2O + NAD+ + 2-Hydroxy-5-carboxymethylmuconate semialdehyde => H+ + NADH + 5-Carboxymethyl-2-hydroxymuconate; rate law Competitive product inhibition; pH 7.8, 30 °C; concentration(NAD+) 0 to 0.00028 M, concentration(5-Carboxymethyl-2-hydroxymuconate) 4e-05 M, concentration(NADH) 0 to 0.0002 M, Ki(NADH) 2.5e-05 ± 3.5e-06 M, concentration(unknown compound) 0.0001 mg/ml
  - NAD+ + 2-Hydroxy-5-carboxymethylmuconate semialdehyde + H2O => 5-Carboxymethyl-2-hydroxymuconate + NADH + H+; rate law Competitive inhibition; pH 7.8, 30 °C; concentration(5-Carboxymethyl-2-hydroxymuconate) 1e-05 M, concentration(unknown compound) 0.0001 mg/ml, concentration(NAD+) 0 to 0.00028 M, Ki(ATP) 8.8e-05 ± 2.209e-05 M, concentration(ATP) 0 to 0.0005 M